LEF1 mediates osteoarthritis progression through circRNF121/miR-665/MYD88 axis via NF-кB signaling pathway
LEF1 mediates osteoarthritis progression through circRNF121/miR-665/MYD88 axis via NF-кB signaling pathway. Tianfu Wang, et al. Cell Death Dis. 2020 Jul;11(7):598. PMC7393488, F7

The molecular mechanisms of the current study.

Automatic matches of the figure's words to Homo sapiens gene names (unchecked): MYD88, IRAK4, RNF121, LEF1
